Reaction: S-adenosyl-L-methionine:tRNA 5-methylaminomethyl-2-thiouridine methyltransferase
KEGG reaction R00601
Also called: S-adenosyl-L-methionine:tRNA (5-methylaminomethyl-2-thiouridylate)-methyltransferase

Equation
S-Adenosyl-L-methionine + tRNA containing 5-(aminomethyl)-2-thiouridine <=> S-Adenosyl-L-homocysteine + tRNA containing 5-[(methylamino)methyl]-2-thiouridylate

Compounds
* S-Adenosyl-L-methionine (C00019, C15H22N6O5S)
* S-Adenosyl-L-homocysteine (C00021, C14H20N6O5S)
* tRNA containing 5-[(methylamino)methyl]-2-thiouridylate (C04728, C11H18N3O8PS(C5H8O6PR)n(C5H8O6PR)n)
* tRNA containing 5-(aminomethyl)-2-thiouridine (C11478, C10H16N3O8PS(C5H8O6PR)n(C5H8O6PR)n)

Substrate-product pairs
* S-Adenosyl-L-methionine / S-Adenosyl-L-homocysteine (RC00003)
* tRNA containing 5-[(methylamino)methyl]-2-thiouridylate / tRNA containing 5-(aminomethyl)-2-thiouridine (RC00060)

Enzymes
* tRNA 5-(aminomethyl)-2-thiouridylate-methyltransferase (EC 2.1.1.61)

Orthologs
* tRNA 5-methylaminomethyl-2-thiouridine biosynthesis bifunctional protein (mnmC, K15461): E. coli mnmC

Cross-references
* RHEA: 19572
